an N(4)-{beta-D-GlcNAc-(1->2)-alpha-D-Man-(1->3)-[beta-D-GlcNAc-(1->4)]-[beta-D-Gal-(1->4)-beta-D-GlcNAc-(1->2)-alpha-D-Man-(1->6)]-beta-D-Man-(1->4)-beta-D-GlcNAc-(1->4)-[alpha-L-Fuc-(1->6)]-beta-D-GlcNAc}-L-asparaginyl-[protein] + UDP-alpha-D-galactose = an N(4)-{beta-D-Gal-(1->4)-beta-D-GlcNAc-(1->2)-alpha-D-Man-(1->3)-[beta-D-GlcNAc-(1->4)]-[beta-D-Gal-(1->4)-beta-D-GlcNAc-(1->2)-alpha-D-Man-(1->6)]-beta-D-Man-(1->4)-beta-D-GlcNAc-(1->4)-[alpha-L-Fuc-(1->6)]-beta-D-GlcNAc}-L-asparaginyl-[protein] + UDP + H(+)
Rhea reaction RHEA:83935

Left side:
- an N(4)-{beta-D-GlcNAc-(1->2)-alpha-D-Man-(1->3)-[beta-D-GlcNAc-(1->4)]-[beta-D-Gal-(1->4)-beta-D-GlcNAc-(1->2)-alpha-D-Man-(1->6)]-beta-D-Man-(1->4)-beta-D-GlcNAc-(1->4)-[alpha-L-Fuc-(1->6)]-beta-D-GlcNAc}-L-asparaginyl-[protein]: GENERIC:20268; reactive part an N(4)-{beta-D-GlcNAc-(1->2)-alpha-D-Man-(1->3)-[beta-D-GlcNAc-(1->4)]-[beta-D-Gal-(1->4)-beta-D-GlcNAc-(1->2)-alpha-D-Man-(1->6)]-beta-D-Man-(1->4)-beta-D-GlcNAc-(1->4)-[alpha-L-Fuc-(1->6)]-beta-D-GlcNAc}-L-Asn residue (CHEBI:233508)
- UDP-alpha-D-galactose [UDP-α-D-galactose(2−)]: CHEBI:66914; formula C15H22N2O17P2, charge -2; SMILES O=c1ccn([C@@H]2O[C@H](COP(=O)([O-])OP(=O)([O-])O[C@H]3O[C@H](CO)[C@H](O)[C@H](O)[C@H]3O)[C@@H](O)[C@H]2O)c(=O)[nH]1
Right side:
- an N(4)-{beta-D-Gal-(1->4)-beta-D-GlcNAc-(1->2)-alpha-D-Man-(1->3)-[beta-D-GlcNAc-(1->4)]-[beta-D-Gal-(1->4)-beta-D-GlcNAc-(1->2)-alpha-D-Man-(1->6)]-beta-D-Man-(1->4)-beta-D-GlcNAc-(1->4)-[alpha-L-Fuc-(1->6)]-beta-D-GlcNAc}-L-asparaginyl-[protein]: GENERIC:20266; reactive part an N(4)-{beta-D-Gal-(1->4)-beta-D-GlcNAc-(1->2)-alpha-D-Man-(1->3)-[beta-D-GlcNAc-(1->4)]-[beta-D-Gal-(1->4)-beta-D-GlcNAc-(1->2)-alpha-D-Man-(1->6)]-beta-D-Man-(1->4)-beta-D-GlcNAc-(1->4)-[alpha-L-Fuc-(1->6)]-beta-D-GlcNAc}-L-Asn residue (CHEBI:233506)
- UDP [UDP(3−)]: CHEBI:58223; formula C9H11N2O12P2, charge -3; SMILES O=c1ccn([C@@H]2O[C@H](COP(=O)([O-])OP(=O)([O-])[O-])[C@@H](O)[C@H]2O)c(=O)[nH]1
- H(+) [hydron]: CHEBI:15378; formula H, charge 1; SMILES [H+]
Reaction SMILES (left to right): *N[C@@H](CC(=O)N[C@@H]1O[C@H](CO[C@]2([H])O[C@@H](C)[C@@H](O)[C@@H](O)[C@@H]2O)[C@@H](O[C@@H]2O[C@H](CO)[C@@H](O[C@@H]3O[C@H](CO[C@H]4O[C@H](CO)[C@@H](O)[C@H](O)[C@@H]4O[C@@H]4O[C@H](CO)[C@@H](O[C@@H]5O[C@H](CO)[C@H](O)[C@H](O)[C@H]5O)[C@H](O)[C@H]4NC(C)=O)[C@@H](O[C@@H]4O[C@H](CO)[C@@H](O)[C@H](O)[C@H]4NC(C)=O)[C@H](O[C@H]4O[C@H](CO)[C@@H](O)[C@H](O)[C@@H]4O[C@@H]4O[C@H](CO)[C@@H](O)[C@H](O)[C@H]4NC(C)=O)[C@@H]3O)[C@H](O)[C@H]2NC(C)=O)[C@H](O)[C@H]1NC(C)=O)C(*)=O.O=C1C=CN([C@@H]2O[C@H](COP(=O)([O-])OP(=O)([O-])O[C@H]3O[C@H](CO)[C@H](O)[C@H](O)[C@H]3O)[C@@H](O)[C@H]2O)C(=O)N1>>*N[C@@H](CC(=O)N[C@@H]1O[C@H](CO[C@]2([H])O[C@@H](C)[C@@H](O)[C@@H](O)[C@@H]2O)[C@@H](O[C@@H]2O[C@H](CO)[C@@H](O[C@@H]3O[C@H](CO[C@H]4O[C@H](CO)[C@@H](O)[C@H](O)[C@@H]4O[C@@H]4O[C@H](CO)[C@@H](O[C@@H]5O[C@H](CO)[C@H](O)[C@H](O)[C@H]5O)[C@H](O)[C@H]4NC(C)=O)[C@@H](O[C@@H]4O[C@H](CO)[C@@H](O)[C@H](O)[C@H]4NC(C)=O)[C@H](O[C@H]4O[C@H](CO)[C@@H](O)[C@H](O)[C@@H]4O[C@@H]4O[C@H](CO)[C@@H](O[C@@H]5O[C@H](CO)[C@H](O)[C@H](O)[C@H]5O)[C@H](O)[C@H]4NC(C)=O)[C@@H]3O)[C@H](O)[C@H]2NC(C)=O)[C@H](O)[C@H]1NC(C)=O)C(*)=O.O=C1C=CN([C@@H]2O[C@H](COP(=O)([O-])OP(=O)([O-])[O-])[C@@H](O)[C@H]2O)C(=O)N1.[H+]
Status: approved, chemically balanced.

Enzymes curated in Swiss-Prot (4 proteins, 4 organisms):
- Homo sapiens (Human): B4GALT1, Beta-1,4-galactosyltransferase 1 (P15291; physiological direction left-to-right; experimental; PMID:29133956)
- Bos taurus (Bovine): B4GALT1, Beta-1,4-galactosyltransferase 1 (P08037; physiological direction left-to-right; by similarity)
- Mus musculus (Mouse): B4galt1, Beta-1,4-galactosyltransferase 1 (P15535; physiological direction left-to-right; by similarity)
- Rattus norvegicus (Rat): B4galt1, Beta-1,4-galactosyltransferase 1 (P80225; physiological direction left-to-right; by similarity)

Literature: PMID:29133956
